alpha-Cryptoxanthin (cpd19175) in ModelSEED biochemistry

formula C40H56O, charge 0, mass 552.0; SMILES CC1=C[C@@H](O)CC(C)(C)C1/C=C/C(C)=C/C=C/C(C)=C/C=C/C=C(C)/C=C/C=C(C)/C=C/C1=C(C)CCCC1(C)C; InChIKey ORAKUVXRZWMARG-UDSJNADVSA-N

Synonyms: (3'R,6'R)-beta,epsilon-Caroten-3'-ol; beta,epsilon-caroten-3'-ol

KEGG C15981; MetaCyc CPD-7421

Formed in:
- O2 + alpha-Carotene + AH2 <=> H2O + A + alpha-Cryptoxanthin (rxn15705, EC 1.14.99.45)
- O2 + alpha-Carotene + Donor-H2 <=> H2O + alpha-Cryptoxanthin + Acceptor (rxn22633, EC 1.14.99.45)
- alpha-Carotene => alpha-Cryptoxanthin (rxn31352)
- H2O + alpha-Carotene <=> 2 H+ + alpha-Cryptoxanthin (rxn32506)
- NADPH + O2 + H+ + alpha-Carotene => H2O + NADP + alpha-Cryptoxanthin (rxn34640)
- O2 + alpha-Carotene + Reduced flavin <=> H2O + H+ + Flavin + alpha-Cryptoxanthin (rxn40860, EC 1.14.14.158)
Consumed in:
- NADH + O2 + H+ + alpha-Cryptoxanthin => H2O + NAD + Lutein (rxn15706, EC 1.14.13.129)
- alpha-Cryptoxanthin => Lutein (rxn31353, EC 1.14.13.-)
- H2O + alpha-Cryptoxanthin <=> 2 H+ + Lutein (rxn32769)
- NADPH + O2 + H+ + alpha-Cryptoxanthin => H2O + NADP + Lutein (rxn34641)